One subsystem of OptFlux repository model Nmb_iTM560, a genome-scale metabolic model of an organism that the file does not name: 13 reactions and 20 genes.
The model file names no subsystems; reactions are grouped by the subsystem or pathway that their identifiers have in BiGG, VMH, KEGG or MetaCyc, so a group may be only a fragment of its pathway.

1. Enolase, EC 4.2.1.11
   D-Glycerate 2-phosphate <=> H2O + Phosphoenolpyruvate  (cytosol)
   Genes: NMB1285

2. Pyruvate kinase, EC 2.7.1.40
   ADP C10H12N5O10P2 + H+ + Phosphoenolpyruvate => ATP C10H12N5O13P3 + Pyruvate  (cytosol)
   Genes: NMB0089

3. Pyruvate dehydrogenase, EC 1.2.1, 1.2.1.51, 1.2.4.1
   Coenzyme A + Nicotinamide adenine dinucleotide + Pyruvate + 1e-06 Thiamine diphosphate => Acetyl-CoA + CO2 + Nicotinamide adenine dinucleotide - reduced  (cytosol)
   Genes: (NMB0947 or NMB1344) and NMB1216 and NMB1217 and NMB1341 and NMB1342

4. Phosphoenolpyruvate synthase, EC 2.7.9.2
   ATP C10H12N5O13P3 + H2O + Pyruvate => AMP C10H12N5O7P + 2 H+ + Phosphoenolpyruvate + Phosphate  (cytosol)
   Genes: NMB0618

5. Fructose-bisphosphate aldolase, EC 4.1.2.13
   D-Fructose 1,6-bisphosphate <=> Dihydroxyacetone phosphate + Glyceraldehyde 3-phosphate  (cytosol)
   Genes: NMB1869

6. Triose-phosphate isomerase, EC 5.3.1.1
   Dihydroxyacetone phosphate <=> Glyceraldehyde 3-phosphate  (cytosol)
   Genes: NMB1887

7. Fructose-bisphosphatase, EC 3.1.3.11
   D-Fructose 1,6-bisphosphate + H2O => D-Fructose 6-phosphate + Phosphate  (cytosol)
   Genes: NMB1060

8. Glucose-6-phosphate isomerase, EC 5.3.1.9
   D-Glucose 6-phosphate <=> D-Fructose 6-phosphate  (cytosol)
   Genes: NMB1388 and (Blank or NMB0334)

9. Phosphoglycerate mutase, EC 5.4.2.1, 5.4.2.11, 5.4.2.12
   D-Glycerate 2-phosphate <=> 3-Phospho-D-glycerate  (cytosol)
   Genes: NMB1604

10. Phosphoglycerate kinase, EC 2.7.2.3
   3-Phospho-D-glycerate + ATP C10H12N5O13P3 <=> 3-Phospho-D-glyceroyl phosphate + ADP C10H12N5O10P2  (cytosol)
   Genes: NMB0010

11. PGMT2
   Alpha-D-Ribose 1-phosphate <=> Alpha-D-Ribose 5-phosphate  (cytosol)
   Genes: NMB0790

12. Glucose-6-phosphate phosphatase, EC 3.1.3.58, 3.1.3.9
   D-Glucose 6-phosphate + H2O => D-Glucose + Phosphate  (cytosol)
   Genes: NMB1663

13. Hexokinase (D-glucose:ATP), EC 2.7.1.1, 2.7.1.2
   ATP C10H12N5O13P3 + D-Glucose => ADP C10H12N5O10P2 + D-Glucose 6-phosphate + H+  (cytosol)
   Genes: NMB1390

Genes: NMB1285, NMB1869, NMB1060, NMB1663, NMB1390, NMB0947, NMB1344, NMB1216, NMB1217, NMB1341, NMB1342, NMB1388, Blank, NMB0334, NMB0010, NMB1604, NMB0790, NMB0618, NMB0089, NMB1887

Subsystem: Glycolysis / Gluconeogenesis